RHEA:67228: (6E)-8-(4-hydroxy-6-methoxy-7-methyl-3-oxo-1,3-dihydro-2-benzofuran-5-yl)-(3R)-hydroxy-2,6-dimethyloct-6-enoyl-CoA = (2E,6E)-8-(4-hydroxy-6-methoxy-7-methyl-3-oxo-1,3-dihydro-2-benzofuran-5-yl)-2,6-dimethylocta-2,6-dienoyl-CoA + H2O

Left side:
- (6E)-8-(4-hydroxy-6-methoxy-7-methyl-3-oxo-1,3-dihydro-2-benzofuran-5-yl)-(3R)-hydroxy-2,6-dimethyloct-6-enoyl-CoA [4-[(3R)-hydroxy-2,6-dimethyl-(6E)-octenoyl-CoA]-5-O-methyl-3-hydroxy-6-methyl-phthalide(4−)]: CHEBI:167866; formula C41H56N7O22P3S, charge -4; SMILES COc1c(C)c2c(c(O)c1C/C=C(\C)CC[C@@H](O)C(C)C(=O)SCCNC(=O)CCNC(=O)[C@H](O)C(C)(C)COP(=O)([O-])OP(=O)([O-])OC[C@H]1O[C@@H](n3cnc4c(N)ncnc43)[C@H](O)[C@@H]1OP(=O)([O-])[O-])C(=O)OC2
Right side:
- (2E,6E)-8-(4-hydroxy-6-methoxy-7-methyl-3-oxo-1,3-dihydro-2-benzofuran-5-yl)-2,6-dimethylocta-2,6-dienoyl-CoA [4-[2,6-dimethyl-(2E,6E)-octadienoyl-CoA]-5-O-methyl-3-hydroxy-6-methyl-phthalide(4−)]: CHEBI:167865; formula C41H54N7O21P3S, charge -4; SMILES COc1c(C)c2c(c(O)c1C/C=C(\C)CC/C=C(\C)C(=O)SCCNC(=O)CCNC(=O)[C@H](O)C(C)(C)COP(=O)([O-])OP(=O)([O-])OC[C@H]1O[C@@H](n3cnc4c(N)ncnc43)[C@H](O)[C@@H]1OP(=O)([O-])[O-])C(=O)OC2
- H2O [water]: CHEBI:15377; formula H2O, charge 0; SMILES O
Reaction SMILES (left to right): COC1=C(C/C=C(\C)CC[C@@H](O)C(C)C(=O)SCCNC(=O)CCNC(=O)[C@H](O)C(C)(C)COP(=O)([O-])OP(=O)([O-])OC[C@H]2O[C@@H](N3C=NC4=C3N=CN=C4N)[C@H](O)[C@@H]2OP(=O)([O-])[O-])C(O)=C2C(=O)OCC2=C1C>>COC1=C(C/C=C(\C)CC/C=C(\C)C(=O)SCCNC(=O)CCNC(=O)[C@H](O)C(C)(C)COP(=O)([O-])OP(=O)([O-])OC[C@H]2O[C@@H](N3C=NC4=C3N=CN=C4N)[C@H](O)[C@@H]2OP(=O)([O-])[O-])C(O)=C2C(=O)OCC2=C1C.[H]O[H]
Status: approved, chemically balanced.
Gene Ontology function: GO:0080023 (2E)-enoyl-CoA hydratase activity
Specific form of: a (3R)-3-hydroxyacyl-CoA = a (2E)-enoyl-CoA + H2O (RHEA:26526)

Literature: PMID:31209052
